Organism: Homo sapiens
Source: CORUM
Cell line: THP-1 cells
Purification: affinity chromatography technology; coimmunoprecipitation
Reference: PMID 29053956

Subunits (3):
- PPP6C (protein phosphatase 6 catalytic subunit): Serine/threonine-protein phosphatase 6 catalytic subunit
- TRIM14 (tripartite motif containing 14): Tripartite motif-containing protein 14
- WRNIP1 (WRN helicase interacting protein 1): ATPase WRNIP1

Complex: PPP6C-TRIM14-WHIP complex
The WHIP-TRIM14-PPP6C mitochondrial signalosome is required for RIG-I-mediated innate antiviral immunity. This complex pre-exists even without VSV (vesicular stomatitis virus) infection.
Functions: pattern recognition receptor signaling pathway; mitochondrion; regulation of RIG-I signaling pathway; innate immune response
